# Tagatose-6-phosphate kinase (gene LACC, UniProt Q1J4Q3, HMDBP13069); also called Phosphotagatokinase

Organism: Streptococcus pyogenes MGAS10750
EC: 2.7.1.144
Domains: PfkB (PF00294)

## Pathways
D-tagatose 6-phosphate degradation; Galactose metabolism (map00052)

## Gene Ontology
Biological process: D-tagatose 6-phosphate catabolic process; lactose catabolic process via tagatose-6-phosphate
Molecular function: ATP binding; tagatose-6-phosphate kinase activity

## References
PMID 16636287